Organism: Homo sapiens
Source: CORUM
Cell line: in vitro
Purification: gst pull down
Reference: PMID 12039952

Subunits (2):
- RARA (retinoic acid receptor alpha): Retinoic acid receptor alpha
- PRMT2 (protein arginine methyltransferase 2): Protein arginine N-methyltransferase 2

Complex: PRMT2-RARA complex
The presence of the ligand 9-cis-retinoic acid does not significantly affect the interaction between PRMT2 and retinoic acid receptor alpha (RARA).
Functions: nucleus; positive regulation of DNA-templated transcription; cellular response to retinoic acid
Drugs: Using luciferase reporter gene experiments in CV-1 cells, it was shown that 9-cis-retinoic acid increases the activity of the PRMT2-RARA complex (PMID: 12039952).
